fenchol biosynthesis II

Organisms with evidence: Ocimum basilicum
Source: MetaCyc

Identifier: PWY-6445
Pathway class: Monoterpenoid Biosynthesis
Expected taxonomic range: Lamiales
Expected taxonomic range: Lamiales
References: PMID 18640185, 7436420, 7436421, 3170591, 15516500, 4055764

Summary:
Fenchol or 1,3,3-trimethyl-2-norbornanol is a terpene and an isomer of borneol. The naturally occurring enantiopure (1R)-endo-(+)-fenchol is used extensively in perfumery. The have been isolated from the fruits and leaves of Foeniculum vulgare. It is used in the fragrances of soaps, shampoos, and other toiletries and detergents [PMID 18640185]. Given the commercial importance of this compound, it has been under intensive research. Several studies have established the mechanism by which the geranyl diphosphate (GPP), the precursor is converted into (-)-endo-fenchol. They are reviewed in the following papers: [PMID 7436420] and [PMID 4055764]. The stereochemistry of the enzymatic conversion of geranyl diphosphate to (-)-endo-fenchol has been elucidated [PMID 3170591]. No free intermediate is formed during the cyclization of geranyl diphosphate [PMID 7436421].

In this pathway, the biosynthesis of (-)-endo-fenchol in Ocimum basilicum is shown and the mechanistic behavior of fenchol cyclase was shown to be similar to other known monoterpene cyclases. The fenchol biosynthesis II pathway is distinct from fenchol biosynthesis I as the enzyme catalyzing (-)-endo-fenchol is multifunctional and synthesizes three known monoterpenes: (-)-α-pinene, (4S)-limonene and an unknown monoterpene [PMID 15516500]. The fenchol biosynthesis II pathway also does not lead to the formation of the fenchol derivatives: α-fenchene, β-fenchene, α-fenchocamphorone and β-fenchocamphorone.

Reactions in order:
1. geranyl diphosphate + H2O => (-)-endo-fenchol + diphosphate (EC 4.2.3.10; 4.2.3.10-RXN)
   enzyme: fenchol synthase [Ocimum basilicum], encoded by FES (Q5SBP2)
   enzyme: (-)-endo-fenchol cyclase, gene not recorded
2. geranyl diphosphate => (4S)-limonene + diphosphate (EC 4.2.3.16; 4.2.3.16-RXN)
   enzyme: limonene synthase [Abies grandis], encoded by g-cam (Q948Z0), g-βphe (Q9M7D1), f-γhum (O64405), f-δsel1 (O64404), g-teo (Q9M7D0), g-pin2 (Q9M7C9)
   enzyme: limonene synthase, gene not recorded (protein (4S)-limonene synthase)
   enzyme: (-)-(4S)-limonene synthase [Abies grandis], encoded by g-lim1 (O22340)
   enzyme: limonene synthase [Arabidopsis thaliana], encoded by TPS10 (At2g24210)
   enzyme: (4S)-limonene synthase [Ocimum basilicum], encoded by FES (Q5SBP2)
   enzyme: limonene synthase [Mentha spicata], encoded by LC (Q40322)
   enzyme: limonene synthase [Picea abies], encoded by TPS-Lim (Q675L1), TPS-Car (Q84SM8)
   enzyme: (-)-(4S)-limonene synthase [Picea abies], encoded by TPS-Pin (Q675L3)
   enzyme: (-)-(4S)-limonene synthase [Arabidopsis thaliana], encoded by TPS-Cin
3. geranyl diphosphate => (-)-α-pinene + diphosphate (EC 4.2.3.119; RXN-5106)
   enzyme: α-pinene synthase [Picea abies], encoded by TPS-Car (Q84SM8), TPS-Lim (Q675L1)
   enzyme: (-)-α-pinene synthase [Abies grandis], encoded by g-pin1 (O24475), g-lim1 (O22340)
   enzyme: (-)-α-pinene synthase [Ocimum basilicum], encoded by FES (Q5SBP2)
   enzyme: α-pinene synthase [Abies grandis], encoded by g-teo (Q9M7D0), g-βphe (Q9M7D1), g-cam (Q948Z0), g-pin2 (Q9M7C9)
   enzyme: (-)-α-pinene synthase [Picea abies], encoded by TPS-Pin (Q675L3)
   enzyme: α-pinene synthase, gene not recorded (protein 1,8-cineole synthase)
   enzyme: (-)-alpha-pinene synthase [Arabidopsis thaliana], encoded by TPS-Cin

Genes (15): FES, g-cam, g-βphe, g-lim1, TPS10, f-γhum, f-δsel1, LC, g-teo, TPS-Lim, TPS-Pin, g-pin2, TPS-Car, TPS-Cin, g-pin1
